ATP:UMP phosphotransferase
KEGG reaction R00158

[Equation]
ATP + UMP <=> ADP + UDP

[Compounds]
- ATP (C00002, C10H16N5O13P3)
- ADP (C00008, C10H15N5O10P2)
- UDP (C00015, C9H14N2O12P2)
- UMP (C00105, C9H13N2O9P)

[Substrate-product pairs]
- ATP / ADP (RC00002)
- UDP / UMP (RC00002)

[Pathways]
- Pyrimidine metabolism (map00240)
- Metabolic pathways (map01100)
- Nucleotide metabolism (map01232)
- Biosynthesis of cofactors (map01240)

[Modules]
- Pyrimidine ribonucleotide biosynthesis, UMP => UDP/UTP,CDP/CTP (M00052)

[Enzymes]
- UMP/CMP kinase (EC 2.7.4.14)
- UMP kinase (EC 2.7.4.22)
- nucleoside-phosphate kinase (EC 2.7.4.4)

[Orthologs]
- uridylate kinase (pyrH, K09903): Arabidopsis AT3G18680; E. coli pyrH
- UMP-CMP kinase (CMPK1, UMPK, K13800): human CMPK1; budding yeast URA6; Arabidopsis AT3G60180, AT4G25280, PYR6
- UMP-CMP kinase 2, mitochondrial (CMPK2, K13809): human CMPK2

[Cross-references]
- RHEA: 24403
